Pathway: acetyl-CoA biosynthesis
Organism: Borrelia duttonii (strain Ly)

Class: Metabolic intermediate biosynthesis

Sub-pathway: acetyl-CoA from acetate
Step 1 of 2: Acetate kinase, gene ackA (BDU_626), UniProt B5RMH1, EC 2.7.2.1
  acetate + ATP = acetyl phosphate + ADP [RHEA:11352]
  Cofactors: Mg(2+), Mn(2+)
  Location: Cytoplasm
  Evidence for the pathway: by sequence model
